TBX21: pathway-derived functional interactions
Reactome functional interaction network. Organism: Homo sapiens.

- TBX21 acts on and is inhibited (-) by [activation, inhibition] TGFB1.
- TBX21 is acted on by [expression control] BATF, CTCF, E2F6, EBF1, EP300, GABPA, MEF2A, MYC, NFKB1, PAX5, RAD21, REST, TBP, YY1.
- TBX21 is functionally linked, without direction, to [same reaction] CD247, CD28, CD3D, CD3E, CD3G, CD4, CD80, CD86, FOS, HLA-DRA, HLA-DRB1, IL2, JUN, NFATC1, NFATC2, NFATC3, STAT3, STAT4, TRAV3, TRB.